Organism: Sulfolobus acidocaldarius (strain ATCC 33909 / DSM 639 / JCM 8929 / NBRC 15157 / NCIMB 11770)

Member: Probable GTP 3',8-cyclase, gene moaA (Saci_1479), UniProt Q4J8T0, EC 4.1.99.22
  GTP + AH2 + S-adenosyl-L-methionine = (8S)-3',8-cyclo-7,8-dihydroguanosine 5'-triphosphate + 5'-deoxyadenosine + L-methionine + A + H(+) [RHEA:49576]
  Cofactors: [4Fe-4S] cluster
  Function: Catalyzes the cyclization of GTP to (8S)-3',8-cyclo-7,8-dihydroguanosine 5'-triphosphate.
  Evidence for the pathway: by sequence model
Member: Probable cyclic pyranopterin monophosphate synthase, gene moaC (Saci_0905), UniProt Q4JAB2, EC 4.6.1.17
  (8S)-3',8-cyclo-7,8-dihydroguanosine 5'-triphosphate = cyclic pyranopterin phosphate + diphosphate [RHEA:49580]
  Evidence for the pathway: by sequence model

Pathway: molybdopterin biosynthesis (cofactor biosynthesis) in Sulfolobus acidocaldarius (strain ATCC 33909 / DSM 639 / JCM 8929 / NBRC 15157 / NCIMB 11770).
